# digoxin
Type: natural product, approved drug

Targets:
- sodium/potassium-transporting ATPase subunit α-1 [ATP1A1] (inhibitor, inhibition, family selective; human)
- sodium/potassium-transporting ATPase subunit α-1 (inhibitor, inhibition, family selective; pIC50 6.4; dog; PMID 12904068)